LINC01227 (Homo sapiens): relations recorded in Comparative Toxicogenomics Database

LINC01227 is affected by methylisothiazolinone [PMID 31629900].